# Phenoxymethylpenicillin benzathine (JAN)
KEGG drug D02506
Also called: Penicillin V benzathine tetrahydrate

Properties:
Formula: (C16H18N2O5S)2. C16H20N2. 4H2O
Exact mass: 1012.3922
Mol weight: 1013.19

Efficacy:
Antibacterial, Cell wall biosynthesis inhibitor

Targets:
penicillin binding protein

Pathways of the targets:
Peptidoglycan biosynthesis (ko00550)

Class:
Antibacterial
DG01710  beta-Lactam antibiotic
DG01713  Penicillin skeleton group
DG01480  Penicillin
DG01778  beta-Lactamase sensitive penicillin

Classification:
Anatomical Therapeutic Chemical (ATC) classification > J ANTIINFECTIVES FOR SYSTEMIC USE > J01 ANTIBACTERIALS FOR SYSTEMIC USE > J01C BETA-LACTAM ANTIBACTERIALS, PENICILLINS > J01CE Beta-lactamase sensitive penicillins > J01CE02 Phenoxymethylpenicillin
Anatomical Therapeutic Chemical (ATC) classification > J ANTIINFECTIVES FOR SYSTEMIC USE > J01 ANTIBACTERIALS FOR SYSTEMIC USE > J01C BETA-LACTAM ANTIBACTERIALS, PENICILLINS > J01CE Beta-lactamase sensitive penicillins > J01CE10 Benzathine phenoxymethylpenicillin
Drug groups > Antibacterial > DG01710  beta-Lactam antibiotic > DG01713  Penicillin skeleton group > DG01480  Penicillin > DG00535  Phenoxymethylpenicillin
Drug groups > Antibacterial > DG01778  beta-Lactamase sensitive penicillin > DG00535  Phenoxymethylpenicillin
Antimicrobials > Antibacterials > Cell wall biosynthesis inhibitor, beta-lactam > beta-Lactamase sensitive penicillin

Comment:
ATC code: J01CE02 J01CE10
Chemical structure group: DG00535
Product (DG00535): D00497<US>

Cross-references:
CAS: 63690-57-3
PubChem: 17396680
LigandBox: D02506
